Metabolism and Physiological Effects of N-Acetylhistidine (SMP0126711, PW128315)

Organism: Homo sapiens
Category: Metabolite Pathway / Metabolic

Description
N-Acetyl-L-histidine or N-Acetylhistidine, belongs to the class of organic compounds known as N-acyl-alpha amino acids. N-acyl-alpha amino acids are compounds containing an alpha amino acid which bears an acyl group at its terminal nitrogen atom. N-Acetylhistidine can also be classified as an alpha amino acid or a derivatized alpha amino acid. Technically, N-Acetylhistidine is a biologically available N-terminal capped form of the proteinogenic alpha amino acid L-histidine. N-acetyl amino acids can be produced either via direct synthesis of specific N-acetyltransferases or via the proteolytic degradation of N-acetylated proteins by specific hydrolases. N-terminal acetylation of proteins is a widespread and highly conserved process in eukaryotes that is involved in protection and stability of proteins. Several proteins from prokaryotes and archaea are also modified by N-terminal acetylation. The majority of eukaryotic N-terminal-acetylation reactions occur through N-acetyltransferase enzymes or NAT. The substrate specificities of different NAT enzymes are mainly determined by the identities of the first two N-terminal residues of the target protein. The human NatA complex co-translationally acetylates N-termini that bear a small amino acid (A, S, T, C, and occasionally V and G). N-acetylated amino acids, such as N-acetylhistidine can be released by an N-acylpeptide hydrolase from peptides generated by proteolytic degradation. In addition to the NAT enzymes and protein-based acetylation, N-acetylation of free histidine can also occur. In particular, N-Acetylhistidine can be biosynthesized from L-histidine and acetyl-CoA by the enzyme histidine N-acetyltransferase (EC 2.3.1.33). Many N-acetylamino acids are classified as uremic toxins if present in high abundance in the serum or plasma. Uremic toxins are a diverse group of endogenously produced molecules that, if not properly cleared or eliminated by the kidneys, can cause kidney damage, cardiovascular disease and neurological deficits. In scientific studies, N-Acetyl-L-histidine has been examined for its potential neuroprotective effects in conditions such as age-related macular degeneration (AMD), retinitis pigmentosa, and glaucoma. It has also been investigated for its role in supporting retinal function and visual health. Additionally, it may modulate cellular signaling pathways involved in inflammation and cell survival.

Compounds and other labels in the diagram
Acetyl-CoA; Coenzyme A; L-Histidine; N-Acetylhistidine; Protein

References
PMID 26317986, PMID 34986597, PMID 16465618, PMID 18287557, PMID 30054468